10-Deacetylbaccatin III (cpd08510) in ModelSEED biochemistry

formula C29H36O10, charge 0, mass 544.0; SMILES CC(=O)O[C@@]12CO[C@@H]1C[C@H](O)[C@@]1(C)C(=O)[C@H](O)C3=C(C)[C@@H](O)C[C@@](O)([C@@H](OC(=O)c4ccccc4)[C@H]21)C3(C)C; InChIKey YWLXLRUDGLRYDR-ZHPRIASZSA-N

Synonyms: 5beta,20-epoxy-1,7beta,10beta,13alpha-tetrahydroxy-9-oxotax-11-ene-2alpha,4alpha-diyl 4-acetate 2-benzoate

KEGG C11700; MetaCyc 10-DEACETYLBACCATIN-III; ChEBI 18193

Formed in:
- Benzoyl-CoA + 10-Deacetyl-2-debenzoylbaccatin III <=> CoA + 10-Deacetylbaccatin III (rxn04183, EC 2.3.1.166)
Consumed in:
- Acetyl-CoA + 10-Deacetylbaccatin III <=> CoA + Baccatin III (rxn04184, EC 2.3.1.167)